Loratadine H1 Antihistamine Smooth Muscle Relaxation Action Pathway (SMP0174938, PW176624)

Organism: Homo sapiens
Category: Metabolite Pathway / Drug Action

Description:
Loratadine is a long-acting, second-generation, non-sedating tricyclic antihistamine (piperidine derivative) with selective antagonistic properties to peripheral histamine H1-receptors. Loratadine selectively inhibits H1-receptors primarily located on respiratory smooth muscle cells, vascular endothelial cells, the gastrointestinal tract, and immune cells. Unlike the first-generation antihistamines such as diphenhydramine, loratadine is a competitive histamine antagonist that does not cross the blood-brain barrier. Therefore, it does not affect the neurons of the central nervous system, thereby preventing daytime somnolence or sedation. Loratadine binds to H1-receptors in different cells and causes a decrease in vascular permeability (prevents edema and flushing), decreases smooth muscle tone (bronchodilation), and decreases the activation of the peripheral nociceptive receptors (decreases pain and pruritus). At high concentrations, second-generation antihistamines such as loratadine can inhibit histamine release from mast cells and basophils, thereby reducing ICAM-1 expression in epithelial cells and inhibiting type 1 hypersensitivity reactions (e.g., hay fever, urticaria, pruritus, edema).

Proteins:
Protein kinase C alpha type (PRKCA, P17252); Myosin light chain kinase, smooth muscle (MYLK, Q15746); Histamine H1 receptor (HRH1, P35367); Voltage-dependent P/Q-type calcium channel subunit alpha-1A (CACNA1A, O00555); Voltage-dependent L-type calcium channel subunit beta-1 (CACNB1, Q02641); Voltage-dependent calcium channel subunit alpha-2/delta-2 (CACNA2D2, Q9NY47); Inositol 1,4,5-trisphosphate receptor type 1 (ITPR1, Q14643); Myosin light chain 3 (MYL3, P08590); Calmodulin-1 (CALM1, P0DP23); Phospholipase; Calmodulin; Kinase

Genes in the diagram:
GNAQ, PLCB1, PPP1CB

Compounds and other labels in the diagram:
Calcium; diacylglycerol; Histamine; Inhibition; Inositol 1,4,5-trisphosphate; Loratadine; Magnesium; Manganese; Phosphatidylinositol 4,5-bisphosphate; Protein

References:
PMID 29126136, PMID 17139284, PMID 17016423, PMID 31194418, PMID 6387510, PMID 6385987, PMID 7925473, PMID 12508121, PMID 3417683, PMID 3357795, PMID 2789520, PMID 11118617, PMID 10760467, PMID 9628581, PMID 10198165, PMID 8575746, PMID 9160829, PMID 11176968